Biosynthesis of difficidin in Bacillus velezensis FZB42

Organism: Bacillus velezensis FZB42 (NCBI taxon 326423)
Biosynthetic class: PKS
Locus: AJ634062.2. Evidence linking the locus to the compound: Knock-out studies
Annotation: completeness complete, quality questionable.

Compounds
difficidin: C31H45O6P, 544.2954 Da; SMILES CC1CC=CC=CC=CCCCC(OP(O)(O)=O)C(C)=CC=CCC(CCC(C)=CC=C)OC(=O)CC1=C; bioactivity: antibacterial; database ids npatlas:NPA019912, pubchem:6438594

Genes, in cluster order
difA (CAG23974.1; 791 aa, + strand): malonyl CoA [acyl-carrier-protein] transacylase. predicted role: biosynthetic; domain order PKS_AT; EC 2.3.1.39
difB (CAG23975.2; 350 aa, + strand): putative long-chain fatty acid CoA ligase. EC 6.2.1.3
difC (CAJ57406.1; 90 aa, + strand): probable acyl carrier protein. predicted role: biosynthetic, additional; domain order PP-binding
difD (CAJ57407.1; 454 aa, + strand): acyl CoA synthetase (AMP forming)/AMP acid ligase II. predicted role: biosynthetic, additional; domain order AMP-binding
difE (CAG23976.1; 245 aa, + strand): 3-oxoacyl-(acyl carrier protein) reductase. predicted role: biosynthetic, additional; domain order PKS_KR; EC 1.1.1.100
difF (CAG23977.1; 4196 aa, + strand): polyketide synthase type I. predicted role: biosynthetic; domain order PKS_PP - PKS_KS(Trans-AT-KS) - PKS_DH2 - PKS_KR - cMT - PKS_PP - PKS_PP - PKS_KS(Trans-AT-KS) - Trans-AT_docking - PKS_DH2 - PKS_KR - ACP - PKS_KS(Trans-AT-KS) - Trans-AT_docking
difG (CAG23978.1; 2098 aa, + strand): polyketide synthase type I. predicted role: biosynthetic; domain order PKS_DH2 - ACP - PKS_KS(Trans-AT-KS) - Trans-AT_docking - PKS_KR - PP-binding - PKS_KS(Trans-AT-KS)
difH (CAJ57408.1; 1917 aa, + strand): polyketide synthase type I. predicted role: biosynthetic; domain order PKS_DH2 - PP-binding - PKS_KS(Trans-AT-KS) - PP-binding - Trans-AT_docking - PKS_DH2 - PKS_KR
difI (CAJ57409.1; 5204 aa, + strand): polyketide synthase type I. predicted role: biosynthetic; domain order cMT - PKS_PP - PP-binding - PKS_KS(Trans-AT-KS) - Trans-AT_docking - PKS_DH2 - PKS_KR - PP-binding - PKS_KS(Trans-AT-KS) - Trans-AT_docking - PKS_DH2 - PKS_KR - PKS_PP - PKS_KS(Trans-AT-KS) - Trans-AT_docking - PKS_KR - PP-binding - PKS_KS(Trans-AT-KS)
difJ (CAJ57410.1; 2572 aa, + strand): polyketide synthase type I. predicted role: biosynthetic; domain order PKS_DH2 - ACP - PKS_KR - PKS_KS(Trans-AT-KS) - Trans-AT_docking - PKS_KR - PP-binding - PKS_KS(Trans-AT-KS)
difK (CAJ57411.1; 2050 aa, + strand): polyketide synthase type I. predicted role: biosynthetic; domain order PKS_DH2 - PP-binding - PKS_DH2 - PKS_KS(Trans-AT-KS) - Trans-AT_docking - PKS_DH2 - PKS_KR
difL (CAG23983.1; 2071 aa, + strand): polyketide synthase type I. predicted role: biosynthetic; domain order cMT - ACP - PKS_ER - PKS_KS(Trans-AT-KS) - Trans-AT_docking - ACP_beta - ACP_beta - Thioesterase
difM (CAG23984.1; 386 aa, + strand): putative cytochrome P450 monooxygenase. predicted role: biosynthetic, additional; domains p450
difN (CAG23985.1; 415 aa, + strand): 3-hydroxy-3-methylglutaryl coenzyme A synthase-like. predicted role: biosynthetic, additional
difO (CAG23986.1; 248 aa, + strand): Enoyl-CoA hydratase. predicted role: biosynthetic, additional; domain order ECH

Assembly line
Module 1 on difF (PKS trans at): ketosynthase - dehydratase - ketoreductase - methyltransferase - ACP
Module 2 on difF (PKS trans at): ketosynthase - dehydratase - ketoreductase
Module 3 on difF, difG (PKS trans at): ketosynthase - ACP
Module 4 on difG (PKS trans at): ketosynthase - ketoreductase - ACP
Module 5 on difG, difH (PKS trans at): ketosynthase - dehydratase - ACP. skipped
Module 6 on difH, difI (PKS trans at): ketosynthase - dehydratase - ketoreductase - methyltransferase - ACP
Module 7 on difI (PKS trans at): ketosynthase - ketoreductase - ACP
Module 8 on difI (PKS trans at): ketosynthase - dehydratase - ketoreductase - ACP
Module 9 on difI (PKS trans at): ketosynthase - ketoreductase - ACP
Module 10 on difI, difJ (PKS trans at): ketosynthase - dehydratase - ACP
Module 11 on difJ, difK (PKS trans at): ketosynthase - dehydratase - dehydratase. skipped
Module 12 on difK, difL (PKS trans at): ketosynthase - dehydratase - enoylreductase - methyltransferase - ACP
Module 13 on difL (PKS trans at): ketosynthase - thioesterase - ACP

References: PMID 16707694